EZH2 (enhancer of zeste 2 polycomb repressive complex 2 subunit)
Homo sapiens, TRRUST v2

Content: regulatory links found by sentence-based text mining and checked by hand

Activated targets (7):
- CCND1 (cyclin D1): PMID 20132185, 21697275
- MMP2 (matrix metallopeptidase 2): PMID 21629038
- PCNA (proliferating cell nuclear antigen): PMID 21629038
- AXL (AXL receptor tyrosine kinase): PMID 23077658
- CCNE1 (cyclin E1): PMID 20132185
- KPNB1 (karyopherin subunit beta 1): PMID 24132643
- RPLP0 (ribosomal protein lateral stalk subunit P0): PMID 17676662

Repressed targets (24):
- HDAC1 (histone deacetylase 1): PMID 20132185
- TWIST1 (twist family bHLH transcription factor 1): PMID 23836662
- FBXO32 (F-box protein 32): PMID 21546904, 24213577
- SSTR1 (somatostatin receptor 1): PMID 22144423
- APC (APC regulator of Wnt signaling pathway): PMID 22907428
- RUNX3 (RUNX family transcription factor 3): PMID 18430739, 20631058, 22222375
- HOXB13 (homeobox B13): PMID 22808286
- MYC (MYC proto-oncogene, bHLH transcription factor): PMID 23079660
- PEBP1 (phosphatidylethanolamine binding protein 1): PMID 22505648
- SNAI2 (snail family transcriptional repressor 2): PMID 23836662
- CDKN2A (cyclin dependent kinase inhibitor 2A): PMID 23289480
- ALDH1A1 (aldehyde dehydrogenase 1 family member A1): PMID 22144423
- MST1 (macrophage stimulating 1): PMID 24499724
- CDKN1A (cyclin dependent kinase inhibitor 1A): PMID 21629038, 22956625
- CDKN2B (cyclin dependent kinase inhibitor 2B): PMID 21697275
- FOXC1 (forkhead box C1): PMID 21465172
- ADRB2 (adrenoceptor beta 2): PMID 17996646
- CDH1 (cadherin 1): PMID 21685935
- DACT3 (dishevelled binding antagonist of beta catenin 3): PMID 22144423
- PIP5K1C (phosphatidylinositol-4-phosphate 5-kinase type 1 gamma): PMID 21216957
- CIITA (class II major histocompatibility complex transactivator): PMID 17911618, 21266852
- SATB1 (SATB homeobox 1): PMID 21232178
- ADAMTS1 (ADAM metallopeptidase with thrombospondin type 1 motif 1): PMID 22514714
- TP53 (tumor protein p53): PMID 20132185, 24006445

Targets, direction not stated (9):
- PRL (prolactin): PMID 21903722
- PTEN (phosphatase and tensin homolog): PMID 22956625
- CPEB1 (cytoplasmic polyadenylation element binding protein 1): PMID 23788032
- VDR (vitamin D receptor): PMID 23424038
- IGFBP1 (insulin like growth factor binding protein 1): PMID 21903722
- BRCA1 (BRCA1 DNA repair associated): PMID 21406404
- PAX8 (paired box 8): PMID 21289264
- POLR3D (RNA polymerase III subunit D): PMID 18852463
- SFRP1 (secreted frizzled related protein 1): PMID 21515604
